Organism: Oryctolagus cuniculus
Source: PhosphoSitePlus kinase-substrate dataset
Notation: residue and position, then seven residues on each side, with modifiable residues in lower case

Substrates (1):
- CACNA1C (calcium voltage-gated channel subunit alpha1 C): S1928 ASLGRRAsFHLECLK in CAC1F_C (in vitro, human kinase); S533 RIsKSKFsRYWRRWN (in vitro, human kinase); S528 ARLAHRIsKSKFsRY (in vitro, human kinase)

Kinase: PRKCE (protein kinase C epsilon)
